Pharmacological Modulation of Nrf2/HO-1 Signaling Pathway as a Therapeutic Target of Parkinson’s Disease
Pharmacological Modulation of Nrf2/HO-1 Signaling Pathway as a Therapeutic Target of Parkinson’s Disease. Yumin Wang, et al. Front Pharmacol. 2021;12:757161. PMC8650509, F2

Schematic presentation of the mitochondrial electron transport chain and production of mitochondrial O2•−. The mitochondrial electron transport chain produces ROS. Mitochondrial complexes I and II use electrons donated from NADH and FADH2 to reduce coenzyme Q. Coenzyme Q shuttles these electrons to complex III, where they are transferred to cytochrome c. Complex IV uses electrons from cytochrome c to reduce molecular oxygen to water. The action of complexes I, III, and IV produce a proton electrochemical potential gradient, the free energy of which is used to phosphorylate ADP at ATP synthase. Complexes I, II, and III produce superoxide through the incomplete reduction of oxygen to superoxide, whereas complexes I and II produce superoxide only into the mitochondrial matrix and complex III produces superoxide into both the matrix and the intermembrane space.
